Curated chemical-gene interactions, Comparative Toxicogenomics Database
Organism: Homo sapiens

Interactions in context:
- Endocannabinoids promotes the reaction [the compound binds to and results in increased activity of ADCYAP1R1 protein] (PMID 30102254)
- the compound binds to and results in increased activity of ADCYAP1R1 protein (PMID 30102254)

Compound: Pituitary Adenylate Cyclase-Activating Polypeptide (MeSH D051219)
